MIBiG BGC0003142: FDDP D, FDDP E

Organism: Fusarium graminearum PH-1 (NCBI taxon 229533)
Biosynthetic class: PKS, Type I (ketide length 3); terpene, Diterpene (precursor GGPP; prenyltransferases dpfgC; synthases dpfgG)
Locus: HG970333.1, positions 8491420-8515560. Evidence linking the locus to the compound: Heterologous expression [doi:10.1038/s41467-020-15664-4]; Knock-out studies [doi:10.3390/jof9070695]
Annotation: completeness complete, quality high, entry retired (validation failed).

Compounds
- FDDP D: C29H42O7, 502.2930 Da; class Cyclic polyketide, Diterpenoid; moieties diterpenoid, pyrone; SMILES COC1=C(C[C@H]2[C@](CC[C@@H](O)[C@]3(CC/C=C(C)\C)C)(C)[C@@]3([H])CCC2=C)C(C(C(OC)=O)=C(CO)O1)=O; structure evidence: NMR [doi:10.1038/s41467-020-15664-4]
- FDDP E: C29H42O6, 486.2981 Da; class Cyclic polyketide, Diterpenoid; moieties diterpenoid, pyrone; SMILES CC1=C(C(OC)=O)C(C(C[C@H]2[C@](CC[C@@H](O)[C@]3(CC/C=C(C)\C)C)(C)[C@@]3([H])CCC2=C)=C(OC)O1)=O; structure evidence: NMR [doi:10.1038/s41467-020-15664-4]

Annotated genes
- dpfgA (FGRAMPH1_01G15647): non-reducing polyketide synthase
- dpfgK (FGRAMPH1_01G15649): methyl transferase
- dpfgJ (FGRAMPH1_01G15651): Cytochrome P450
- dpfgD (FGRAMPH1_01G15653): GGPPS
- dpfgH (FGRAMPH1_01G15655): short-chain dehydrogenase reductase
- dpfgC (FGRAMPH1_01G15657): prenyltransferase
- dpfgG (FGRAMPH1_01G15659): short-chain dehydrogenase reductase
- dpfgB (FGRAMPH1_01G15661): terpene cyclase
- dpfgE (FGRAMPH1_01G15663): FAD-dependent epoxidase
- dpfgI (FGRAMPH1_01G15665): methyl transferase

References: doi:10.1038/s41467-020-15664-4, doi:10.3390/jof9070695